Organism: Mus musculus
Assembly: Heterodimer

Components:
- Gli3 (Transcription activator GLI3, UniProt Q61602), 1 copy
- Sufu (Suppressor of fused homolog, UniProt Q9Z0P7), 1 copy

Evidence: biological system reconstruction evidence based on orthology evidence used in manual assertion (ECO:0005544)

Complex: GLI3-SUFU complex
Complex Portal accession: CPX-151
Also called: SUFU-GLI1 complex

Transcriptional modulator complex, the formation of which regulates the activity of GLI transcription factors. Role as a negative regulator of the hedgehog-signalling network and plays a fundamental role in the control of development, cell proliferation and differentiation.

Properties: GLI binding causes major conformational changes in SUFU, stabilizing SUFU in a "closed" state. The "open" conformation of SUFU is promoted by Hedgehog signalling, when it dissociates from GLI.

Gene Ontology: regulation of DNA-templated transcription (GO:0006355); GLI-SUFU complex (GO:1990788)